Scopolamine biosynthesis in Atropa belladonna (Belladonna) (Deadly nightshade)

Class: Alkaloid biosynthesis

Member: Hyoscyamine 6-beta-hydroxylase, gene H6H, UniProt Q9XJ43, EC 1.14.11.11, 1.14.20.13
  L-hyoscyamine + 2-oxoglutarate + O2 => (6S)-6-hydroxyhyoscyamine + succinate + CO2 [RHEA:12629] PMID:39172701
  (6S)-6-hydroxyhyoscyamine + 2-oxoglutarate + O2 => scopolamine + succinate + CO2 + H2O + H(+) [RHEA:12797] PMID:39172701
  Cofactors: Fe(2+), L-ascorbate
  Function: Oxidoreductase involved in the biosynthesis of tropane (e.g. scopolamine) alkaloids natural products, acting as toxic repellents against herbivorous predators and exhibiting antispasmodic, stimulant, anticholinergic and psychoactive effects in medical use (PubMed:39172701). Catalyzes two consecutive oxidation reactions leading to the conversion of L-hyoscyamine to (6S)-6-hydroxyhyoscyamine and of (6S)-6-hydroxyhyoscyamine to scopolamine (PubMed:22305072, PubMed:39172701).
  Evidence for the pathway: experimental (PMID:22305072, PMID:39172701)
